CWC22: innate immunity interactions
Curated in InnateDB. Organism: Homo sapiens.

GRK5 physically associates with CWC (physical association). pull down, epithelial cell, breast adenocarcinoma cell line, PMID 22952844